Curated chemical-gene interactions, Comparative Toxicogenomics Database
Organism: Mustela

Interactions in context:
- the compound inhibits the reaction [cyanopindolol binds to ADRB1 protein] (PMID 11815381)

Compound: Bupranolol (MeSH D002046)
